Automatic matches of the figure's words to Homo sapiens gene names (unchecked): MTOR, VHL, CTH, STAT3

Caption: Schematic of hypoxia-related signaling in CCOC and proposed dual-target mechanism. A Diagram of pathway states under normoxia (21% O2) and hypoxia (1% O2). Elements shown: PI3K/AKT/mTORC1/S6K, CTH, HIF1α hydroxylation and VHL-mediated proteasomal degradation, HIF1α/HIF1β dimerization, HRE binding, and VEGF transcription. B Proposed points of intervention. Aviglycine (AVG; CTH inhibitor) is placed on the transsulfuration/CTH node; everolimus (mTORC1 inhibitor) is placed on the mTORC1/S6K node. Arrows indicate pathway direction; blunt ends denote inhibitory steps. Icons depict tumor context and oxygen conditions
Paper: Co-targeting cystathionine gamma-lyase and mTOR: a promising therapeutic strategy in clear cell ovarian cancer. Longyijie Wei, et al. BMC Cancer. 2026;26(NA). PMC13285187, F7
Pathway figure: Hypoxia-related signaling in CCOC and proposed dual-target mechanism
